Schematic presentation of Combination therapy of ligand protein and miRNA using nanoliposomes for NSCLC and MPM over-expressing EphA2
Nanoparticle-based targeted gene therapy for lung cancer. Hung-Yen Lee, et al. Am J Cancer Res. 2016;6(5):1118-1134. PMC4889725, F3

Schematic presentation of Combination therapy of ligand protein and miRNA using nanoliposomes for NSCLC and MPM over-expressing EphA2. A. The ligand proteins, ephrin-A1, were conjugated with miR-Let-7a encapsulated nanoliposomes via the reaction between amines on proteins and cyanuric chlorides on PEGylated lipids. The ephrin-A1, ligand of EphA2 receptor acts as targeting and therapeutic agents in the complex system. B. The miR-Let-7a/liposome/ephrinA1 complex system suppresses tumor growth through ephrin-A1/EphA2 binding and intracellular release of miR-Let-7a. The binding of ephrin-A1 leads to phosphorylation of EphA2 and inhibits the RAS pathway. In one of the signaling pathways, the activation of EphA2 induces miR-Let-7a which inhibits RAS signaling. Combined with ligand proteins, the extrinsic miR-Let-7a were delivered intracellularly majorly through endocytosis of nanoliposomes to enhance therapeutic effectiveness. BBS= borate buffered saline; TK= tyrosine kinase domain; PDZ= PDZ-binding motif; P= phosphorylation; ┴= inhibition [-].
